Stereochemical and Biosynthetic Rationalisation of the Tropolone Sesquiterpenoids
Stereochemical and Biosynthetic Rationalisation of the Tropolone Sesquiterpenoids. Lei Li, et al. J Fungi (Basel). 2022 Sep;8(9):929. PMC9503010, S1

(A) Early Steps of Tropolone Sesquiterpenoid Pathways. The first three steps to 22 are identical to the stipitatic acid pathway (TropA–C); (B) stereoselective production of either EEE or ZEE humulene; (C) stereospecific hetero-Diels–Alder (hDA) production of tropolonodihydropyran.
